PCGF5: innate immunity interactions
Curated in InnateDB. Organism: Homo sapiens.

- RNF2 interacts with PCGF5 (physical association). affinity chromatography technology, PMID 22493164; affinity chromatography technology, PMID 22325352; anti bait coimmunoprecipitation, epithelial cell, prostate gland, PMID 24457600; affinity chromatography technology, PMID 24457600